A drug

Properties:
- Type: Cellular therapy product

Efficacy:
- Autologous fibroblast

This drug is Azficel-T (USAN).
KEGG drug D10057
Also called: Laviv (TN)

Classification:
- New drug approvals in the USA [br08319.html] > Cellular and gene therapy products
- New drug approvals in the USA, Europe and Japan [br08328.html] > Approval dates by FDA, EMA and PMDA

Comment:
- Treatment of nasolabial fold wrinkes

Cross-references:
- PubChem: 135626777
